4 reactions in ModelSEED biochemistry, ordered through shared intermediates.

1. Pyruvate + L-Arginine <=> L-Alanine + 2-Oxo-5-guanidinopentanoate
  L-arginine:pyruvate aminotransferase, rxn11731; EC 2.6.1.84
2. H+ + 2-Oxo-5-guanidinopentanoate => CO2 + 4-Guanidinobutanal
  2-oxo-5-Guanidinopentanoate carboxy-lyase, rxn02274; EC 4.1.1.-, 4.1.1.75
3. H2O + NAD + 4-Guanidinobutanal => NADH + 2 H+ + 4-Guanidinobutanoate
  4-Guanidinobutanal:NAD+ 1-oxidoreductase, rxn02273; EC 1.2.1.54; dG'0 -8.2 +/- 0.4 kcal/mol (eQuilibrator)
4. H2O + 4-Guanidinobutanoate => Urea + GABA
  4-Guanidinobutanoate amidinohydrolase, rxn01462; EC 3.5.3.7

The MetaCyc pathway above is L-arginine degradation IX (arginine:pyruvate transaminase pathway).
Classes: L-arginine Degradation; Proteinogenic Amino Acid Degradation; Amino Acid Degradation; Degradation/Utilization/Assimilation